Organism: Spiromastix sp. SCSIO F190

Genes, in cluster order
- 1562 (XHH12423.1): cytochrome P450 monooxygenase 1562

References: PMID 39303077

The cluster makes spiromastixone L (FunBGCs FBGC00754).